Impaired, blood testis barrier
Key event 2080, AOP-Wiki

Level of organisation: Organ
Upstream events: Antagonism, Androgen receptor
Downstream events: Decreased sperm quantity or quality in the adult, Decreased fertility

Part of:
- Adverse Outcome Pathways diagram related to PBDEs associated male reproductive toxicity (AOP 476, as key event)
- Emerging OPFRS reproductive outcome pathway (AOP 595, as key event)